peli1b (ZFIN:ZDB-GENE-061027-372)
Organism: Danio rerio
Type: Gene Ontology causal activity model

Annotated activities:
- peli1b acts causally upstream of or within brain development [PMID 30716445]
Other statements:
- peli1b has no recorded location [GO_REF:0000015]